Chemical induction of proximity is sufficient for the regulation of diverse cellular processes
Chemically induced proximity in biology and medicine. Benjamin Z. Stanton, et al. Science. 2018 Mar 9;359(6380):eaao5902. PMC6417506, F3

Induced proximity has been shown to regulate initiation of transcription, signaling cascades, chromatin dynamics, proteasomal degradation, and subcellular localization. (A) Induced proximity has been systematically explored to bypass Tcell antigen receptor activation and for synthetic induction of a variety of signaling cascades. (B) CIPs have been developed for rapid induction of transcriptional activation (VP16) and repression (KRAB or HP1) using DNA binding domains (DBDs) as well as CIP of split–CRISPR-Cas proteins or CIP recruitment of activators or repressors through CRISPR-Cas9 systems. (C) CIP has been used for rapid protein localization, including nuclear import and export, localization to components of the secretory pathway, synaptic vesicles, and mitochondria. (D) Rapid proximity-based protein degradation is achieved through bifunctional molecule–mediated recruitment of E3 ubiquitin ligase complexes (complex composed of E2, ROC1, CUL4A, DDB1, and CRBN). With a related approach, auxin can induce ubiquitin-mediated degradation through recruitment of the TIR1-Cul1 complex. (E) Induced proximity has been used for rapid induction of activated chromatin states through recruitment of ATP-dependent remodeling complexes and induction of repressive chromatin states through HP1-mediated heterochromatin formation.

Text mining of the figure suggests these Homo sapiens genes: TBP, CUL4A, DDB1, CRBN
Text mining of the figure suggests these Mus musculus genes: Tbp, Cul4a, Ddb1, Crbn, Ve
